MNXR192201: monoterpene epsilon-lactone hydrolase

Reaction: (4R,7R)-4-isopropenyl-7-methyloxepan-2-one + H2O = (3R,6R)-6-hydroxy-3-isopropenylheptanoate + H(+)
Mass and charge balanced.
Compounds:
- (4R,7R)-4-isopropenyl-7-methyloxepan-2-one (MNXM1107114; chebi:228), C10H16O2, charge 0, SMILES C=C(C)[C@@H]1CC[C@@H](C)OC(=O)C1
- H2O (WATER; mnx:WATER), H2O, charge 0, SMILES [H]O[H]
- (3R,6R)-6-hydroxy-3-isopropenylheptanoate (MNXM1107159; chebi:64225), C10H17O3, charge -1, SMILES C=C(C)[C@H](CC[C@@H](C)O)CC(=O)[O-]
- H(+) (MNXM1; mnx:PROTON), H, charge 1, SMILES [H+]
EC numbers: 3.1.1.83 (monoterpene epsilon-lactone hydrolase)

The same reaction in each source database:
- KEGG R06390 (monoterpene epsilon-lactone hydrolase): (4R,7R)-4-Isopropenyl-7-methyl-2-oxo-oxepanone + H2O <=> (3R)-6-Hydroxy-3-isopropenyl-heptanoate
- MetaCyc RXN-9394: (4R,7R)-4-isopropenyl-7-methyloxepan-2-one + H2O => H+ + (3R,6R)-6-hydroxy-3-isopropenylheptanoate
- Rhea 32511: (4R,7R)-4-isopropenyl-7-methyloxepan-2-one + H2O = (3R,6R)-6-hydroxy-3-isopropenylheptanoate + H(+)
- ModelSEED rxn25539 (RXN-9394.c): H2O + (4R,7R)-4-Isopropenyl-7-methyl-2-oxo-oxepanone = H+ + (3R,6R)-6-hydroxy-3-isopropenylheptanoate
- ModelSEED rxn39706 (monoterpene epsilon-lactone hydrolase): H2O + (4R,7R)-4-Isopropenyl-7-methyl-2-oxo-oxepanone = H+ + (3R)-6-Hydroxy-3-isopropenyl-heptanoate
